ethene biosynthesis III (microbes)

Organisms with evidence: Arabidopsis thaliana, Oryza sativa, Escherichia coli str. K-12 substr. MG1655, Homo sapiens, Burkholderia sp. AK-5, Klebsiella pneumoniae, Bacillus subtilis subsp. subtilis str. 168
Source: MetaCyc

Steps:
1. 2 siderophore-bound Fe(III) + NADH => 2 siderophore-bound Fe(II) + NAD+ + H+ (EC 1.16.1.7; FERRIC-CHELATE-REDUCTASE-RXN)
   enzyme: ferric-chelate reductase (NADH), gene not recorded (protein NADH:Fe(III)EDTA oxidoreductase)
   enzyme: ferric chelate reductase [Arabidopsis thaliana], encoded by FRO2 (At5g49740)
   enzyme: ferric chelate reductase [Oryza sativa], encoded by FRO1 (Q6L8G3), FRO2
   enzyme: ferric chelate reductase, gene not recorded
2. a siderophore-bound Fe(II) + H+ => a siderophore + Fe2+ (RXN-14960; spontaneous)
   enzyme: NADPH-dependent ferric-chelate reductase [Escherichia coli], encoded by nfeF (b3070); located in cytosol
3. 2 oxygen + 2 Fe2+ => 2 superoxide + 2 Fe3+ (RXN-12541; spontaneous)
4. 2 superoxide + 2 H+ => hydrogen peroxide + oxygen (EC 1.15.1.1; SUPEROX-DISMUT-RXN)
   enzyme: superoxide dismutase [Homo sapiens], encoded by SOD1 (P00441); located in cytoplasm
   enzyme: superoxide dismutase [Homo sapiens], encoded by SOD2 (P04179); located in mitochondrion
   enzyme: superoxide dismutase [Arabidopsis thaliana], encoded by FSD2 (At5g51100), FSD1, CSD2; located in chloroplast
   enzyme: superoxide dismutase, gene not recorded (protein superoxide dismutase (Fe))
   enzyme: superoxide dismutase [Escherichia coli], encoded by sodC (b1646); cofactors: Cu2+; inhibited by diethyldithiocarbamate, cyanide; located in periplasm (sensu Gram-negative Bacteria)
   enzyme: superoxide dismutase [Homo sapiens], encoded by SOD3 (P08294); located in extracellular space
   enzyme: superoxide dismutase [Arabidopsis thaliana], encoded by CSD1 (At1g08830); located in cytosol
   enzyme: superoxide dismutase [Escherichia coli], encoded by sodB (b1656); cofactors: Fe3+; inhibited by hydrogen peroxide, azide; located in cytosol
   enzyme: superoxide dismutase [Burkholderia sp. AK-5], encoded by AB518002 (D3KVM5); inhibited by azide, cyanide, hydrogen peroxide, o-phenanthroline, Ni2+, Ag+
   enzyme: superoxide dismutase [Escherichia coli], encoded by sodA (b3908); cofactors: Mn2+; inhibited by azide; located in cytosol
   enzyme: superoxide dismutase [Arabidopsis thaliana], encoded by FSD3
   enzyme: superoxide dismutase [Arabidopsis thaliana], encoded by CSD3; located in peroxisome
   enzyme: superoxide dismutase [Arabidopsis thaliana], encoded by MSD1; located in mitochondrion
5. hydrogen peroxide + Fe2+ => hydroxyl radical + OH- + Fe3+ (RXN-12540; spontaneous)
6. L-methionine + a 2-oxo carboxylate <=> 4-(methylsulfanyl)-2-oxobutanoate + a proteinogenic amino acid (EC 2.6.1.88; R15-RXN)
   enzyme: methionine-oxo-acid transaminase [Escherichia coli], encoded by ybdL (b0600); cofactors: pyridoxal 5'-phosphate; located in cytosol
   enzyme: methionine-oxo-acid transaminase [Klebsiella pneumoniae], encoded by tyrB (O85746); cofactors: pyridoxal 5'-phosphate; inhibited by carboxymethoxylamine, L-canaline
   enzyme: methionine-glutamine aminotransferase [Bacillus subtilis], encoded by mtnE (BSU13580)
   enzyme: methionine transaminase [Arabidopsis thaliana], encoded by BCAT4 (At3g19710); located in cytosol
7. 4-(methylsulfanyl)-2-oxobutanoate + hydroxyl radical => ethene + methanethiol + 2 CO2 (RXN-12539; spontaneous)
   follows step 5

Genes (21): FRO2, FRO1, nfeF, SOD1, SOD2, FSD2, sodC, SOD3, CSD1, sodB, AB518002, sodA, FSD1, FSD3, CSD2, CSD3, MSD1, ybdL, tyrB, mtnE, BCAT4

Identifier: PWY-6854
Synonyms: ethylene biosynthesis III (microbes)
Pathway class: Ethene Biosynthesis
Linked pathways: 2-oxoglutarate -> TCA cycle I (prokaryotic)
Expected taxonomic range: Fungi; Bacteria
Key reactions: methionine transaminase
